MetaCyc pathway: protein N-glycosylation (Methanococcus voltae)

5 reactions in ModelSEED biochemistry, ordered through shared intermediates.

1. rxn41972 | unnamed reaction | UDP-2,3-diacetamido-2,3-dideoxy-alpha-D-glucuronate + N-acetyl-alpha-D-glucosaminyl-(C55 omega-saturated dolichyl phosphate) <=> UDP + H+ + 2,3-diacetamido-2,3-dideoxy-beta-D-uronateglucosyl-(1->3)-N-acetyl-alpha-D-glucosaminyl-(C55 omega-saturated dolichyl phosphate) | EC 2.4.1.335; dG'0 -1.7 +/- 0.5 kcal/mol (eQuilibrator)
2. rxn45675 | unnamed reaction | GDP-2-acetamido-2-deoxy-beta-mannuronate + 2,3-diacetamido-2,3-dideoxy-beta-D-uronateglucosyl-(1->3)-N-acetyl-alpha-D-glucosaminyl-(C55 omega-saturated dolichyl phosphate) <=> GDP + H+ + 2-acetamido-2-deoxy-beta-uronatemannosyl-(beta1->4)-2,3-diacetamido-2,3-dideoxy-beta-D-uronateglucosyl-(1->3)-N-acetyl-alpha-D-glucosaminyl-(C55 omega-saturated dolichyl phosphate) | dG'0 -2.1 +/- 0.6 kcal/mol (eQuilibrator)
3. rxn47927 | unnamed reaction | L-Threonine + 2-acetamido-2-deoxy-beta-uronatemannosyl-(beta1->4)-2,3-diacetamido-2,3-dideoxy-beta-D-uronateglucosyl-(1->3)-N-acetyl-alpha-D-glucosaminyl-(C55 omega-saturated dolichyl phosphate) <=> H2O + 6-(L-threonyl)-2-acetamido-2-deoxy-beta-uronatemannosyl-(1->4)-2,3-diacetamido-2,3-dideoxy-beta-D-uronateglucosyl-(1->3)-N-acetyl-alpha-D-glucosaminyl-(C55 omega-saturated dolichyl phosphate)
4. rxn47292 | unnamed reaction | Protein-L-Asparagine + 6-(L-threonyl)-2-acetamido-2-deoxy-beta-uronatemannosyl-(1->4)-2,3-diacetamido-2,3-dideoxy-beta-D-uronateglucosyl-(1->3)-N-acetyl-alpha-D-glucosaminyl-(C55 omega-saturated dolichyl phosphate) <=> H+ + omega-saturated C55 dolichol phosphate + N-Glycoprotein-M-voltae
5. rxn47138 | unnamed reaction | UDP-N-acetylglucosamine + omega-saturated C55 dolichol phosphate <=> UDP + N-acetyl-alpha-D-glucosaminyl-(C55 omega-saturated dolichyl phosphate)

Classes: Protein Glycosylation; Protein Modification; Glycan Biosynthesis; Macromolecule Modification; Glycan Pathways; Carbohydrate Biosynthesis